A lipid-related gene of Mus musculus (LIPID MAPS Proteome Database).

EC Number: 2.3.1.9
Catalytic Activity: 2 acetyl-CoA = CoA + acetoacetyl-CoA. {ECO:0000255 PROSITE-ProRule:PRU10020}.
Similarity: Belongs to the thiolase family. {ECO:0000305}.
Subcellular Location: Cytoplasm {ECO:0000250}.
Subunit: Homotetramer. {ECO:0000250}.
KEGG pathways: Carbon metabolism; Fat digestion and absorption; Terpenoid backbone biosynthesis
GO function: acetyl-CoA C-acetyltransferase activity (IEA)
GO component: mitochondrion (IDA)
Domains: Thiolase; Thiolase, C-terminal; Thiolase, N-terminal; Thiolase, active site; Thiolase, conserved site; Thiolase-like; Thiolase-like, subgroup

Together, these records describe Acat2, acetyl-Coenzyme A acetyltransferase 2 (Mus musculus).